Organism: Burkholderia mallei (strain NCTC 10229)

Member: Phosphatidylglycerol--prolipoprotein diacylglyceryl transferase, gene lgt (BMA10229_A2954), UniProt A2SAC9, EC 2.5.1.145
  L-cysteinyl-[prolipoprotein] + a 1,2-diacyl-sn-glycero-3-phospho-(1'-sn-glycerol) = an S-1,2-diacyl-sn-glyceryl-L-cysteinyl-[prolipoprotein] + sn-glycerol 1-phosphate + H(+) [RHEA:56712]
  Location: Cell inner membrane; Multi-pass membrane protein
  Evidence for the pathway: by sequence model

Pathway: lipoprotein biosynthesis (diacylglyceryl transfer) (protein modification) in Burkholderia mallei (strain NCTC 10229).
